SynGO synapse annotation of Nlgn2
Organism: Rattus norvegicus
Type: Gene Ontology causal activity model
Rationale: The authors express HRP-fused recombinant NLGN2A and observe stainging of the synaptic cleft. NLGN2A is a postsynaptic TM adhesion protein that is known to be able to induce presynaptic differentiation of GABAergic synapses. The postsynaptic localization is not resolved in these figures (difficult for epitopes/proteins in/around the synaptic cleft) but known from other literature (seen f.i. ticket #2755 that shows expression in the postsynapse). This aspect is implicitly acknowledged by the authors since the study uses HPR-tagging of postsynaptic proteins to separate Glut from GABA synapses (Fig.1A). Experimental description: - "Dissociated Rat Neuron Culture" - The species of the overexpressed proteins is not stated. The authors were contacted for additional information (dd. 23/2/2018, [e-mail address]). Author replied: "the genes are: SLITRK3 human LRRTM1: human LRRTM2: human NLGN2A: rat best wishes, Ken Loh Postdoctoral Associate Friedman Lab (formerly Ting lab)"
Gene products: Nlgn2

Annotated activities:
1. activity of Nlgn2 [cell-based assay, electron microscopy, over expression analysis: PMID 27565350]
   occurs in: postsynaptic specialization membrane (part of GABA-ergic synapse (part of cerebral cortex)) [PMID 27565350]